# Syt2, synaptotagmin II (Mus musculus)

Lipid-related gene in the LIPID MAPS Proteome Database (LMP005784). Gene ID 20980. UniProt P46097.

Synonyms: R74640; mKIAA4194
Alternate names: synaptotagmin-2; sytII; synaptotagmin 2
Map Location: 1 E4 1 58.24 cM
Cofactor: Name=Ca(2+); Xref=ChEBI:CHEBI:29108; Evidence={ECO:0000250}; Note=Binds 3 Ca(2+) ions per subunit. The ions are bound to the C2 domains. {ECO:0000250};
Function: May have a regulatory role in the membrane interactions during trafficking of synaptic vesicles at the active zone of the synapse. It binds acidic phospholipids with a specificity that requires the presence of both an acidic head group and a diacyl backbone.
Similarity: Belongs to the synaptotagmin family. {ECO:0000305}.
Similarity: Contains 2 C2 domains. {ECO:0000255 PROSITE- ProRule:PRU00041}.
Subcellular Location: Cytoplasmic vesicle, secretory vesicle, synaptic vesicle membrane; Single-pass membrane protein. Cytoplasmic vesicle, secretory vesicle, chromaffin granule membrane; Single-pass membrane protein. Cytoplasm. Note=Synaptic vesicles and chromaffin granules.
Subunit: Homotetramer (Probable). Interacts with SCAMP5 (By similarity). Interacts with stonin 2. {ECO:0000250, ECO:0000305}.
GO function: calcium-dependent phospholipid binding (IDA); calcium ion binding (IDA); transporter activity (IEA)
GO component: cell junction (IEA); integral component of membrane (IEA); plasma membrane (IDA); synaptic vesicle (IEA)
Domains: C2 domain; Synaptotagmin